Reaction: menaquinol-7 (MNXM12233) + pyruvate (MNXM23) = menaquinone-7 (MNXM12236) + (S)-lactate (MNXM1371363)
Mass and charge balanced.
Compounds:
- menaquinol-7 (MNXM12233; chebi:64834), C46H66O2, charge 0, SMILES CC(C)=CCC/C(C)=C/CC/C(C)=C/CC/C(C)=C/CC/C(C)=C/CC/C(C)=C/CC/C(C)=C/CC1=C(C)C(O)=C2C=CC=CC2=C1O
- pyruvate (MNXM23; chebi:15361), C3H3O3, charge -1, SMILES CC(=O)C(=O)[O-]
- menaquinone-7 (MNXM12236; chebi:44245), C46H64O2, charge 0, SMILES CC(C)=CCC/C(C)=C/CC/C(C)=C/CC/C(C)=C/CC/C(C)=C/CC/C(C)=C/CC/C(C)=C/CC1=C(C)C(=O)C2=CC=CC=C2C1=O
- (S)-lactate (MNXM1371363; chebi:16651), C3H5O3, charge -1, SMILES C[C@H](O)C(=O)[O-]

The same reaction in each source database:
- BiGG: Pyruvate + Menaquinol 7 C46H66O2 = L-Lactate + Menaquinone 7 C46H64O2

Names: Lactate-quinone oxidoreductase

Source identifiers: BiGG L_LACD3_1
MetaNetX MNXR159510
